L-1-PHOSPHATIDYL-ETHANOLAMINE (cpd27339) in ModelSEED biochemistry

formula C7H12NO8PR2, charge 0; SMILES *C(=O)OC[C@H](COP(=O)([O-])OCC[NH3+])OC(*)=O

Synonyms: PtdEtn; a 1,2-diacyl-sn-glycero-3-phosphoethanolamine; a 1-phosphatidylethanolamine; a glycerophosphoethanolamine; a phosphatidylethanolamine; a phosphatidylethenolamine; an L-1-phosphatidylethanolamine; an L-1-phosphotidylethanolamine

MetaCyc L-1-PHOSPHATIDYL-ETHANOLAMINE

Formed in:
- Acyl-[acyl-carrier protein] + 2-ACYL-GPE <=> ACP + L-1-PHOSPHATIDYL-ETHANOLAMINE (rxn19066, EC 2.3.1.40)
- CDPethanolamine + 1,2-Diacyl-sn-glycerol <=> CMP + H+ + L-1-PHOSPHATIDYL-ETHANOLAMINE (rxn19681, EC 2.7.8.1)
- H+ + L-1-PHOSPHATIDYL-SERINE <=> CO2 + L-1-PHOSPHATIDYL-ETHANOLAMINE (rxn20567, EC 4.1.1.65)
- Aminoethanol + CDPDIACYLGLYCEROL <=> CMP + H+ + L-1-PHOSPHATIDYL-ETHANOLAMINE (rxn48487)
- H2O [inside] + ATP [inside] + L-1-PHOSPHATIDYL-ETHANOLAMINE [inside] => ADP [inside] + Phosphate [inside] + H+ [inside] + L-1-PHOSPHATIDYL-ETHANOLAMINE [outside] (rxn58555)
Consumed in:
- S-Adenosyl-L-methionine + L-1-PHOSPHATIDYL-ETHANOLAMINE <=> S-Adenosyl-homocysteine + H+ + CPD-405 (rxn17417, EC 2.1.1.17)
- L-Serine + L-1-PHOSPHATIDYL-ETHANOLAMINE <=> Aminoethanol + L-1-PHOSPHATIDYL-SERINE (rxn23676, EC 2.7.8.29)
- kdo2-lipid iva + L-1-PHOSPHATIDYL-ETHANOLAMINE <=> 1,2-Diacyl-sn-glycerol + phosphatidylethanolamine-KDO2-lipidA (rxn26084, EC 2.7.8.42)
- H2O + L-1-PHOSPHATIDYL-ETHANOLAMINE <=> 2-LYSOPHOSPHATIDYLETHANOLAMINES + Fatty-Acids (rxn26450, EC 3.1.1.4)
- H2O + L-1-PHOSPHATIDYL-ETHANOLAMINE <=> 2-ACYL-GPE + Fatty-Acids (rxn26466, EC 3.1.1.32)
- CELLULOSE + 2 L-1-PHOSPHATIDYL-ETHANOLAMINE <=> 2 1,2-Diacyl-sn-glycerol + phosphoethanolamine-cellulose (rxn41182)
- Glycerol + L-1-PHOSPHATIDYL-ETHANOLAMINE <=> Aminoethanol (rxn41549)
- H+ + lipid A-core + L-1-PHOSPHATIDYL-ETHANOLAMINE <=> 1,2-Diacyl-sn-glycerol + lipid A-core-pyrophosphoethanolamine (rxn42910)
- H+ + L-1-PHOSPHATIDYL-ETHANOLAMINE + Lipid-A-1-2-aminoethyl-PP <=> 1,2-Diacyl-sn-glycerol + Lipid-A-1-4prime-2-aminoethyl-PP (rxn43193, EC 2.7.8.43)
- L-1-PHOSPHATIDYL-ETHANOLAMINE + CPD-16398 <=> 1,2-Diacyl-sn-glycerol + CPD-16401 (rxn43428)
- Diacylglycerol-Prolipoproteins + L-1-PHOSPHATIDYL-ETHANOLAMINE <=> H+ + 2-ACYL-GPE + a-mature-triacylated-lipoprotein (rxn44381, EC 2.3.1.269)
- H+ + Diphosphoryl hexaacyl lipid A + L-1-PHOSPHATIDYL-ETHANOLAMINE <=> 1,2-Diacyl-sn-glycerol + Lipid-A-1-2-aminoethyl-PP (rxn45482)
- L-1-PHOSPHATIDYL-ETHANOLAMINE + L-1-PHOSPHATIDYL-GLYCEROL <=> Aminoethanol + CARDIOLIPIN (rxn46166)
- H+ + lipid A-core + L-1-PHOSPHATIDYL-ETHANOLAMINE <=> 1,2-Diacyl-sn-glycerol + galactosyl-(glucosyl)3-(heptosyl)4-Kdo2-lipid A-bisphosphate-phosphoethanolamine (rxn46908)
- H+ + Diphosphoryl hexaacyl lipid A + L-1-PHOSPHATIDYL-ETHANOLAMINE <=> 1,2-Diacyl-sn-glycerol + Lipid-A-4prime-2-aminoethyl-PP (rxn46910)
- kdo2-lipid a + L-1-PHOSPHATIDYL-ETHANOLAMINE <=> 1,2-Diacyl-sn-glycerol + phosphoethanolamine KDO(2)-lipid (A) (rxn47625)
- L-1-PHOSPHATIDYL-ETHANOLAMINE + CPD-17523 <=> H+ + 2-Acylglycero-Phosphocholines + N-hexadecanoyl-1,2-diacyl-sn-glycero-3-phosphoethanolamine (rxn57392)
- H2O + 2 ATP + Donor-H2 + L-1-PHOSPHATIDYL-ETHANOLAMINE <=> 2 ADP + 2 Phosphate + 2 H+ + Acceptor + Alkyl-enyl-acyl-gly-P-EtOH-amines (rxn57772)
- 2 L-1-PHOSPHATIDYL-ETHANOLAMINE + P. gingivalis (alpha-D-mannosyl)4-[allosaminyl]-phosphoglycerol-lipid A (penta-acylated) <=> 2 1,2-Diacyl-sn-glycerol + P. gingivalis uncapped core I-lipid A (penta-acylated) (rxn58342)
- L-1-PHOSPHATIDYL-ETHANOLAMINE + alpha-D-Kdo-(2->4)-alpha-D-Kdo-(2->6)-dephospho-lipid A (H. pylori) <=> 1,2-Diacyl-sn-glycerol + alpha-D-Kdo-(2->4)-alpha-D-Kdo-(2->6)-1-PEtN-lipid A (H. pylori) (rxn59122)
- H+ + L-1-PHOSPHATIDYL-ETHANOLAMINE + core oligosaccharide-lipid A (E. coli K-12 core type) (no GlcNAc) <=> 1,2-Diacyl-sn-glycerol + galactosyl-(glucosyl)3-(heptosyl)4-Kdo2-lipid A-bisphosphate-phosphoethanolamine (rxn59729)
- L-1-PHOSPHATIDYL-ETHANOLAMINE + a 1-arachidonoyl-2-acyl-sn-glycero-3-phosphocholine <=> H+ + 2-Acylglycero-Phosphocholines + an N-arachidonoyl-phosphatidylethanolamine (rxn60018)
- L-1-PHOSPHATIDYL-ETHANOLAMINE + core oligosaccharide-lipid A (E. coli K-12 core type) (no GlcNAc) <=> 1,2-Diacyl-sn-glycerol + lipid A-core oligosaccharide phosphoethanolamine (KdoII) (rxn60343)
- Lecithin + L-1-PHOSPHATIDYL-ETHANOLAMINE <=> H+ + 2-Acylglycero-Phosphocholines + N-Acylphosphatidylethanolamines (rxn60634)
- H+ + L-1-PHOSPHATIDYL-ETHANOLAMINE + core oligosaccharide-lipid A (E. coli K-12 core type) (no GlcNAc) <=> 1,2-Diacyl-sn-glycerol + lipid A-core-pyrophosphoethanolamine (rxn60641)